Organism: Homo sapiens
Assembly: Heterotrimer

Components:
1. the complex Interleukin-35 complex (CPX-25744), 1 copy
2. IL27RA (Interleukin-27 receptor subunit alpha, UniProt Q6UWB1), 1 copy
3. IL12RB2 (Interleukin-12 receptor subunit beta-2, UniProt Q99665), 1 copy

All protein subunits: EBI3, IL12A, IL12RB2, IL27RA
Evidence: biological system reconstruction evidence based on inference from background scientific knowledge used in manual assertion (ECO:0005547)
References: PMID 30681737, PMID 28959012, PMID 34788131, PMID 34093586

Complex: Interleukin-35 receptor ligand type 2 complex
Complex Portal accession: CPX-10335
Also called: NKSF1-IL27B-IL12RB2-WSX1 complex; IL12A-EBI3-IL12RB2-TCCR complex; IL12A-EBI3-IL12RB2-CRL1 complex

Inhibitory cytokine-receptor complex found predominanatly on B-cells, that plays a key role in immune regulation by promoting the expansion of regulatory B cells (Bregs), while simultaneously suppressing effector T cells, Th1 cells, Th17 cells and macrophages. IL35 signals through four receptors: IL12RB2 homodimers, IL6ST (P40189) homodimers, IL12RB2/IL6ST heterodimers and IL12RB2/IL27RA (this complex). IL35 binding to IL12RB2/IL27RA induces IL12A and EBI3 transcription and the activation of the JAK-STAT pathway through JAK1/JAK2 and STAT1/STAT3 (P42224/P40763). IL35 initiates infectious tolerance, whereby continuous generation of IL35-producing Bregs establishes a positive feedback loop to amplify its immunoregulatory signals. Suppresses autoimmune diseases by converting resting B- and T-cells into IL10 (P22301) and IL35-producting Breg and Treg cells.

Gene Ontology: negative regulation of T-helper 1 type immune response (GO:0002826); cytokine receptor activity (GO:0004896); regulation of B cell proliferation (GO:0030888); receptor complex (GO:0043235)